3 reactions in ModelSEED biochemistry, ordered through shared intermediates.

1. ATP + Guanosine <=> ADP + H+ + GMP
  ATP:guanosine 5'-phosphotransferase, rxn00914; EC 2.7.1.73
2. PPi + GMP <=> PRPP + Guanine
  GMP:diphosphate 5-phospho-alpha-D-ribosyltransferase, rxn00915; EC 2.4.2.22, 2.4.2.7, 2.4.2.8; dG'0 7.1 +/- 0.0 kcal/mol (openTECR)
3. Phosphate + Guanosine <=> Guanine + Ribose 1-phosphate
  guanosine:phosphate alpha-D-ribosyltransferase, rxn01548; EC 2.4.2.1, 2.4.2.15; dG'0 2.7 +/- 0.3 kcal/mol (openTECR)

Name of this MetaCyc pathway: superpathway of guanine and guanosine salvage
Classes: Guanine and Guanosine Salvage; Purine Nucleotide Salvage; Purine Nucleotide Biosynthesis; Nucleoside and Nucleotide Biosynthesis
Contains: guanine and guanosine salvage; guanine and guanosine salvage III